Glucocorticoid biosynthesis in Capra hircus (Goat)

Class: Steroid biosynthesis

Member: Steroid 17-alpha-hydroxylase/17,20 lyase, gene CYP17A1, UniProt Q9N0U7, EC 1.14.14.19, 1.14.14.32
  a C21-steroid + reduced [NADPH--hemoprotein reductase] + O2 => a 17alpha-hydroxy-C21-steroid + oxidized [NADPH--hemoprotein reductase] + H2O + H(+) [RHEA:65760]
  progesterone + reduced [NADPH--hemoprotein reductase] + O2 => 17alpha-hydroxyprogesterone + oxidized [NADPH--hemoprotein reductase] + H2O + H(+) [RHEA:46308]
  pregnenolone + reduced [NADPH--hemoprotein reductase] + O2 => 17alpha-hydroxypregnenolone + oxidized [NADPH--hemoprotein reductase] + H2O + H(+) [RHEA:50236]
  17alpha-hydroxyprogesterone + reduced [NADPH--hemoprotein reductase] + O2 => androst-4-ene-3,17-dione + acetate + oxidized [NADPH--hemoprotein reductase] + H2O + 2 H(+) [RHEA:14753]
  17alpha-hydroxyprogesterone + reduced [NADPH--hemoprotein reductase] + O2 => 16alpha,17alpha-dihydroxyprogesterone + oxidized [NADPH--hemoprotein reductase] + H2O + H(+) [RHEA:53216]
  16alpha,17alpha-dihydroxyprogesterone + reduced [NADPH--hemoprotein reductase] + O2 => 6beta,16alpha,17alpha-trihydroxyprogesterone + oxidized [NADPH--hemoprotein reductase] + H2O + H(+) [RHEA:53220]
  17alpha-hydroxypregnenolone + reduced [NADPH--hemoprotein reductase] + O2 => 3beta-hydroxyandrost-5-en-17-one + acetate + oxidized [NADPH--hemoprotein reductase] + H2O + 2 H(+) [RHEA:50244]
  16alpha,17alpha-dihydroxypregnenolone + reduced [NADPH--hemoprotein reductase] + O2 => 3beta,16alpha-dihydroxy-androst-5-en-17-one + acetate + oxidized [NADPH--hemoprotein reductase] + H2O + 2 H(+) [RHEA:53224]
  3beta-hydroxyandrost-5-en-17-one + reduced [NADPH--hemoprotein reductase] + O2 => 3beta,16alpha-dihydroxy-androst-5-en-17-one + oxidized [NADPH--hemoprotein reductase] + H2O + H(+) [RHEA:47220]
  androst-4-ene-3,17-dione + reduced [NADPH--hemoprotein reductase] + O2 => 16alpha-hydroxyandrost-4-ene-3,17-dione + oxidized [NADPH--hemoprotein reductase] + H2O + H(+) [RHEA:53228]
  Cofactors: heme
  Regulation: Regulated predominantly by intracellular cAMP levels. The 17,20-lyase activity is stimulated by cytochrome b5, which acts as an allosteric effector increasing the Vmax of the lyase activity.
  Location: Endoplasmic reticulum membrane. Microsome membrane
  Evidence for the pathway: by similarity
